Relations of Homo sapiens AADACL3 in Comparative Toxicogenomics Database, through Pathway Commons

AADACL3 is affected by 2-palmitoylglycerol [PMID 37199045]; benzo[a]pyrene [PMID 27901495]; ethylparaben [PMID 37690743].